betaenone B (cpd38625) in ModelSEED biochemistry

formula C21H36O5, charge 0; SMILES CC[C@@H](C)[C@@H]1[C@](C)(C(=O)CCO)[C@H]2[C@H](C)C[C@@](C)(O)C[C@@H]2C(=O)[C@@]1(C)O; InChIKey PUZNAAVWFXQUDM-HBKHSIGZSA-N

ChEBI 145054

Formed in:
- 2 H+ + Donor-H2 + betaenone C <=> Sulfur-Acceptors + betaenone B (rxn55148)
- 3 NADPH + 3 O2 + 3 H+ + probetaenone I => 3 H2O + 3 NADP + betaenone B (rxn55313)